Interrelated mechanisms linking pain, stress, inflammation, and prognostic outcomes via IL-6 and mCRP/CRP signaling
Monomeric [CRP] and CRP-Controlled Stress and Pain Hypersensitization as Novel Predictors of Cognitive Disturbance and AD in Chronic Inflammatory Disease. Mark Slevin, et al. Int J Mol Sci. 2025 Dec;26(23). PMC12692357, F6

Schematic representation of the interrelated mechanisms linking pain, stress, inflammation, and prognostic outcomes via IL-6 and mCRP/CRP signaling. This diagram illustrates the interconnected biological pathways through which chronic pain and emotional distress contribute to systemic inflammation and poor clinical outcomes. Pain, modulated by both peripheral nociceptive input and central sensory-emotional processing, leads to altered pain perception. This altered perception, especially under the influence of chronic psychosocial stress, activates the hypothalamic–pituitary–adrenal (HPA) axis, triggering a stress response characterized by cortisol release. Elevated cortisol and subsequent activation of nuclear factor kappa-light-chain-enhancer of activated B cells (NF-κB) lead to increased transcription of proinflammatory genes. This cascade promotes the release of systemic inflammatory mediators, including interleukin-6 (IL-6) and C-reactive protein (CRP), with mTOR signaling acting as a metabolic and growth regulator under inflammatory stress. The elevated inflammatory burden feeds back to sensitize pain pathways (via glial activation and peripheral sensitization), further exacerbating pain perception and emotional distress. Over time, this cycle contributes to maladaptive inflammatory pathways, which worsen overall prognostic outcomes by promoting disease progression, impaired healing, or psychiatric comorbidity
